Organism: Rhodococcus jostii (strain RHA1)

Member: Iron-dependent extradiol dioxygenase, gene hsaC (RHA1_ro04541), UniProt Q9KWQ5, EC 1.13.11.25
  3,4-dihydroxy-9,10-secoandrosta-1,3,5(10)-triene-9,17-dione + O2 = (1E,2Z)-3-hydroxy-5,9,17-trioxo-4,5:9,10-disecoandrosta-1(10),2-dien-4-oate + H(+) [RHEA:21352]
  Cofactors: Fe(2+)

Pathway: cholesterol metabolism (steroid metabolism) in Rhodococcus jostii (strain RHA1).
